MNXR180382: Fructose Bisphosphate Aldolase

Reaction: D-glyceraldehyde 3-phosphate + dihydroxyacetone phosphate = Fructose-1,6-Phosphate
Not balanced or not checked.
Compounds:
- D-glyceraldehyde 3-phosphate (MNXM1372045; chebi:59776), C3H5O6P, charge -2, SMILES O=C[C@H](O)COP(=O)([O-])[O-]
- dihydroxyacetone phosphate (MNXM77; chebi:57642), C3H5O6P, charge -2, SMILES O=C(CO)COP(=O)([O-])[O-]
- Fructose-1,6-Phosphate (MNXM512145; seedM:cpd29990)
EC numbers: 4.1.2.13 (fructose-bisphosphate aldolase)

The same reaction in each source database:
- ModelSEED rxn33841 (Fructose Bisphosphate Aldolase; JM_Cre_9): Fructose-1,6-Phosphate = Glycerone-phosphate + Glyceraldehyde3-phosphate
